Organism: Homo sapiens

Receptors in cell-cell communication lists:
- FGFR1 (Fibroblast growth factor receptor 1): listed by Baccin 2019 (via LIANA), CellCall (via LIANA), CellChatDB (via LIANA), CellChatDB v2, CellPhoneDB (via LIANA), CellPhoneDB v5, CellTalkDB, Cellinker (via LIANA), ConnectomeDB2025, EMBRACE (via LIANA), HPMR (via LIANA), ICELLNET v2, LIANA consensus, LRdb, NicheNet v1, NicheNet v2, OmniPath ligrecextra, Pavlicev 2017, Qiao 2014, Ramilowski 2015, Raredon 2019, connectomeDB2020, iTALK; FGF signalling; secreted signaling; Signaling by Fibroblast growth factor; ligand-receptor; Growth factor: FGF family; secreted ligand; literature supported; stimulation; growth factor; FGF; PMID 4393358, 25772309, 16597617, 8663044, 8756477, 11032250, 10336501, 22442730, 24509440, 1722683, 10830168, 25241761, 1709094, 23597563, 11714710, 22955284, 9624181, 10748122, 28769084, 14613973, 21071413, 1383494, 18441324, 11030354, 1309595, 22244757, 8576175, 16189514, 22057274, 18261743, 33961781, 8692946, 23331499, 8321198, 18940940, 7730326, 1697263
- FGFR2 (Fibroblast growth factor receptor 2): listed by Baccin 2019 (via LIANA), CellCall (via LIANA), CellChatDB (via LIANA), CellChatDB v2, CellPhoneDB v5, CellTalkDB, Cellinker (via LIANA), ConnectomeDB2025, EMBRACE (via LIANA), ICELLNET v2, LIANA consensus, LRdb, NicheNet v1, NicheNet v2, OmniPath ligrecextra, Pavlicev 2017, Qiao 2014, Ramilowski 2015, Raredon 2019, connectomeDB2020, iTALK; FGF signalling; secreted signaling; Signaling by Fibroblast growth factor; ligand-receptor; Growth factor: FGF family; secreted ligand; literature supported; stimulation; growth factor; FGF; PMID 4393358, 27458533, 25772309, 16597617, 10618369, 11069186, 14732692, 25241761, 23597563, 10339576, 11714710, 22955284, 7499435, 8663044, 21071413, 8576175, 22057274, 33961781, 1697263, 17145710, 23331499
- FGFR3 (Fibroblast growth factor receptor 3): listed by Baccin 2019 (via LIANA), CellCall (via LIANA), CellChatDB (via LIANA), CellChatDB v2, CellPhoneDB v5, CellTalkDB, Cellinker (via LIANA), ConnectomeDB2025, EMBRACE (via LIANA), ICELLNET v2, LIANA consensus, LRdb, NicheNet v1, NicheNet v2, OmniPath ligrecextra, Pavlicev 2017, Qiao 2014, Ramilowski 2015, Raredon 2019, connectomeDB2020, iTALK; FGF signalling; secreted signaling; Signaling by Fibroblast growth factor; ligand-receptor; Growth factor: FGF family; secreted ligand; literature supported; stimulation; growth factor; FGF; PMID 4393358, 27458533, 25772309, 16597617, 10574949, 14732692, 21894939, 24509440, 22955284, 9045692, 22244757, 8576175, 22298955, 17145710
- FGFR4 (Fibroblast growth factor receptor 4): listed by Baccin 2019 (via LIANA), CellCall (via LIANA), CellChatDB (via LIANA), CellChatDB v2, CellPhoneDB v5, CellTalkDB, Cellinker (via LIANA), ConnectomeDB2025, EMBRACE (via LIANA), ICELLNET v2, LIANA consensus, LRdb, NicheNet v1, NicheNet v2, OmniPath ligrecextra, Pavlicev 2017, Qiao 2014, Ramilowski 2015, Raredon 2019, connectomeDB2020, iTALK; FGF signalling; secreted signaling; Signaling by Fibroblast growth factor; ligand-receptor; Growth factor: FGF family; secreted ligand; literature supported; stimulation; growth factor; FGF; PMID 4393358, 25772309, 16597617, 8663044, 10736564, 10336501, 22442730, 1709094, 11714710, 7680645, 25241761, 1385111, 33961781
- NRP1 (Neuropilin-1): listed by Baccin 2019 (via LIANA), CellTalkDB, Cellinker (via LIANA), ConnectomeDB2025, EMBRACE (via LIANA), ICELLNET v2, LIANA consensus, LRdb, NicheNet v1, NicheNet v2, OmniPath ligrecextra, Ramilowski 2015, connectomeDB2020, iTALK; Growth factor: FGF family; secreted ligand; inferred from the human pair; literature supported; predicted; growth factor; PMID 15695515
- CD44 (CD44 antigen): listed by Baccin 2019 (via LIANA), CellTalkDB, ConnectomeDB2025, EMBRACE (via LIANA), LIANA consensus, LRdb, OmniPath ligrecextra, Ramilowski 2015, connectomeDB2020, iTALK; secreted ligand; putative; growth factor; PMID 29812912
- EGFR (Epidermal growth factor receptor): listed by CellCall (via LIANA), CellTalkDB, EMBRACE (via LIANA), LIANA consensus, LRdb, OmniPath ligrecextra, Ramilowski 2015, iTALK; putative; stimulation; growth factor; PMID 32196115
- FGFRL1 (Fibroblast growth factor receptor-like 1): listed by CellTalkDB, EMBRACE (via LIANA), LIANA consensus, LRdb, OmniPath ligrecextra, Ramilowski 2015, iTALK; putative; growth factor; PMID 32196115
- CSPG4 (Chondroitin sulfate proteoglycan 4): listed by ConnectomeDB2025, ICELLNET v2, LIANA consensus, connectomeDB2020; secreted ligand; PMID 29812912
- TGFBR3 (Transforming growth factor beta receptor type 3): listed by CellPhoneDB (via LIANA), CellTalkDB, LIANA consensus, NicheNet v1; predicted; PMID 32103204
- ITGB3 (Integrin beta-3): listed by Cellinker (via LIANA), ConnectomeDB2025, LIANA consensus; PMID 18441324, 20422052
- ITGAV (Integrin alpha-V): listed by Cellinker (via LIANA), ConnectomeDB2025; PMID 18441324
- ITGAV+ITGB3: listed by CellPhoneDB v5, ICELLNET v2; Signaling by Fibroblast growth factor; ligand-receptor; Cell adhesion; PMID 18441324
- SDC2 (Syndecan-2): listed by ConnectomeDB2025, NicheNet v1; predicted; PMID 7524669
- GPC1 (Glypican-1): listed by NicheNet v1; predicted
- GPC6 (Glypican-6): listed by NicheNet v1; predicted
- PIK3CB (Phosphatidylinositol 4,5-bisphosphate 3-kinase catalytic subunit beta isoform): listed by NicheNet v1; predicted
- SDC4 (Syndecan-4): listed by NicheNet v1; predicted
- SPHK1 (Sphingosine kinase 1): listed by NicheNet v1; predicted

Ligand: FGF1
Protein name: Fibroblast growth factor 1